Candidate Homo sapiens genes, from OCR of the figure and alias matching: BAD, KIN, TH

Caption: Gene modulation associated with significant Kyoto Encyclopedia of Genes and Genomes (KEGG) pathways at different timepoints. (A) Gene modulation was determined based on gene expression values in the “cell cycle pathway” enriched specifically in C1. (B) Gene modulation in the “Wnt signaling pathway” enriched in C2. (C, D) Gene modulation in the “fatty acid biosynthesis” and “phenylalanine, tyrosine, and tryptophan biosynthesis” pathways enriched in C3.
Paper: Hepatic transcriptome profiling according to growth rate reveals acclimation in metabolic regulatory mechanisms to cyclic heat stress in broiler chickens. C. Lim, et al. Poult Sci. 2022 Dec;101(12):102167. PMC9579409, F3
Pathway figure: Hepatic transcriptome profiling according to growth rate reveals acclimation in metabolic regulatory mechanisms to cyclic heat stress in broiler chickens
